Relations of Homo sapiens SLC38A4 in Comparative Toxicogenomics Database, through Pathway Commons
Pathway Commons computed the links between genes from records about chemicals. Many just mean that two genes share a chemical or a treatment in the cited papers.

SLC38A4 has its expression controlled by NOG [PMID 27188386]; PPARA [PMID 19710929]; TGFB1 [PMID 30165855].
SLC38A4 is affected by (-)-epigallocatechin 3-gallate [PMID 22079256]; 17beta-estradiol [PMID 20106945, 21632981, 22574217, 30165855]; 17beta-hydroxy-5alpha-androstan-3-one [PMID 29581250]; 2,3,7,8-tetrachlorodibenzodioxine [PMID 18465118, 18796159, 20106945, 21215274, 21570461, 21632981 and 3 more]; CGP 52608 [PMID 28238834]; Diallyl sulfide [PMID 36758788]; Didecyldimethylammonium [PMID 32763356]; N-methyl-4-phenylpyridinium [PMID 24810058]; O-methyleugenol [PMID 32234424]; Resveratrol [PMID 23557933]; aflatoxin B1 [PMID 19770486, 20106945, 22100608, 27153756]; aldehyde [PMID 25014914]; belinostat [PMID 26272509, 27188386]; benzo[a]pyrene [PMID 19770486, 20106945, 27901495, 32234424]; bisphenol A [PMID 29275510, 30951980]; chromium(6+) [PMID 30690063]; cyclosporin A [PMID 19770486, 20106945, 25562108, 27989131]; dicrotophos [PMID 28302478]; dorsomorphin [PMID 27188386]; endosulfan [PMID 26159488, 29391264]; folic acid [PMID 21867686]; formaldehyde [PMID 28937961]; kojic acid [PMID 16595896]; nickel atom [PMID 24768652, 25583101]; paracetamol [PMID 21420995, 29067470].
SLC38A4 is affected by pentanal [PMID 26079696]; perfluorooctane-1-sulfonic acid [PMID 27153767, 36864359]; pirinixic acid [PMID 19710929]; potassium chromate [PMID 22079256, 22714537]; progesterone [PMID 21795739]; quercetin [PMID 21632981]; silicon dioxide [PMID 22300531, 25351596]; sodium arsenite [PMID 22714537, 29301061, 29361514, 34032870]; testosterone enanthate [PMID 17440010]; trichostatin A [PMID 24935251, 26272509, 27188386]; triclosan [PMID 30510588]; urethane [PMID 28818685]; valproic acid [PMID 23179753, 24896083, 24935251, 25979313, 27188386, 28001369 and 1 more]; zidovudine [PMID 24292225].
SLC38A4 is in a complex with RORA.